TRPV5 (transient receptor potential cation channel, subfamily V, member 5)
Signalling relations curated in SPIKE. Organism: Homo sapiens.

Interacts with: USF2 (Y2H) [PMID 17145710]; EWSR1 (IP) [PMID 16189514, 16713569]; CALB1 [PMID 16763551]